Receptor: Bcr+Ptprc+Cd22
Organism: Mus musculus

Ligands in cell-cell communication lists:
Lgals9 (Galectin-9): listed by CellChatDB v2; GALECTIN signalling; secreted signaling; PMID 30120235